Possible Homo sapiens genes, matched automatically to the figure's text: METRNL, GPX4, ACSL4

Caption: Metrnl attenuated neuronal ferroptosis via the activation of C‐KIT/AMPK/Nrf2 signaling pathway after SAH
Paper: Metrnl/C‐KIT Axis Attenuates Early Brain Injury Following Subarachnoid Hemorrhage by Inhibiting Neuronal Ferroptosis. You Zhou, et al. CNS Neurosci Ther. 2025 Feb;31(2). PMC11843251, F11
Pathway figure: Metrnl/C‐KIT Axis Attenuates Early Brain Injury Following Subarachnoid Hemorrhage by Inhibiting Neuronal Ferroptosis
